TTYH2 (Homo sapiens): relations recorded in Comparative Toxicogenomics Database
Gene-to-gene relations here were derived automatically, often by joining two papers through a shared chemical. They need not mean that one gene acts on the other.

TTYH2 has its expression controlled by NOG [PMID 27188386].
TTYH2 is affected by 5-fluorouracil [PMID 16510598]; CGP 52608 [PMID 28238834]; FR900359 [PMID 37730182]; N-methyl-4-phenylpyridinium [PMID 24810058]; S-(1,2-dichlorovinyl)-L-cysteine [PMID 35811015]; Vincristine [PMID 23649840]; aflatoxin B1 [PMID 27153756, 30157460]; all-trans-retinoic acid [PMID 21934132]; amosite asbestos [PMID 29626692]; aristolochic acid A [PMID 33212167]; benzatropine [PMID 34122009]; benzo[a]pyrene [PMID 27901495, 30157460]; benzo[e]pyrene [PMID 30157460]; bisphenol A [PMID 31601247]; cisplatin [PMID 27392435]; clozapine [PMID 34122009]; crocidolite asbestos [PMID 29626692]; dorsomorphin [PMID 27188386]; doxorubicin [PMID 29803840]; entinostat [PMID 26272509, 27188386]; formaldehyde [PMID 23649840]; lipopolysaccharide [PMID 35811015]; methapyrilene [PMID 30157460]; methylmercury chloride [PMID 28001369]; phenylmercury acetate [PMID 26272509, 27188386].
TTYH2 is affected by propanal [PMID 26079696]; rotenone [PMID 29955902]; silicon dioxide [PMID 25895662]; sunitinib [PMID 31533062]; thimerosal [PMID 27188386]; urethane [PMID 28818685]; valproic acid [PMID 17963808, 23179753, 25979313, 27188386, 29154799].
TTYH2 is in a complex with RORA.